16alpha,17beta-Estriol 3-(beta-D-glucuronide)
KEGG compound C11288

Properties
Formula: C24H32O9
Exact mass: 464.2046
Mol weight: 464.50

Classification
Lipids > ST  Sterol lipids > ST02 Steroids > ST0201 C18 steroids (estrogens) and derivatives
Lipids > ST  Sterol lipids > ST05 Steroid conjugates > ST0501 Glucuronides

Cross-references
PubChem: 13463
LIPIDMAPS: LMST05010017
PDB-CCD: STG[PDBj]
NIKKAJI: J901.482I
